A compound

Properties:
  Formula: C7H14O
  Exact mass: 114.1045
  Mol weight: 114.19

Classification:
  Lipids > FA  Fatty acyls > FA12 Oxygenated hydrocarbons

Name of this compound: 2-Heptanone
KEGG compound C08380
Also called: Heptan-2-one; Methyl n-amyl ketone

Cross-references:
  CAS: 110-43-0
  PubChem: 10576
  ChEBI: 5672
  LIPIDMAPS: LMFA12000004
  KNApSAcK: C00001254
  PDB-CCD: HTX[PDBj]
  J-GLOBAL: J5.091A
